Receptor: S100A10
Organism: Homo sapiens
Protein name: Protein S100-A10

Ligands in cell-cell communication lists:
Arachidonic acid: listed by MEBOCOST; metabolite receptor